Automatic matches of the figure's words to Homo sapiens gene names (unchecked): FGFR3, HTRA2, CHAT

Caption: Hypothetical pathway linking the mitochondrial function, OMI/HTRA2, apoptosis, and intracellular cholinergic signaling. The well-documented presence of nicotinic acetylcholine receptors (nAChRs) at the mitochondrial outer membrane defines all eukaryotic cells as cholinoceptive cells and acetylcholine, the main known endogenous ligand of these receptors, as a universal intracellular signaling molecule. (1) As a matter of fact, biosynthesis of ACh is directly linked to mitochondrial glycolysis and citric acid cycle. In mitochondria, glucose converted to pyruvate, and thereby production of acetyl-Coenzyme A (A-CoA) [], (2) which is partly used in the citric acid cycle for generation of bioenergetic molecules such as ATP, and (3) the rest may enter into the cytoplasm for instance for biosynthesis of ACh by ChAT, which is apparently required for activation of the mitochondrial nAChR (mt-nAChR). (4) The mt-nAChRs and their regular activation by intracellular ACh may hence function as a biodynamic sensor. For instance, in favorable conditions, a high access to glucose is sensed due to production of ACh and activation of mt-nAChRs, (5) thereby preventing auto processing of the mitochondrial serine protease OMI/HTRA2, (6) which could otherwise lead to activation of intrinsic mitochondrial apoptotic pathway [, ]. Certain conditions, such as ongoing pathological processes (like those occurring in the AD brain) or other stressful stimuli, may either cause mitochondrial dysfunction and/or greatly limit mitochondrial access to glucose and production of pyruvate, leading to diminished synthesis of A-CoA and thereby ACh. Indeed, there are direct links between ACh and insulin secretion [], and/or insulin resistance and Alzheimer’s disease [], glucose metabolism [], as well as mitochondrial dysfunction []. In such circumstances, a hypothetical pathway is that as a mean to maintain protective action of ACh through mt-nAChRs [, ], the reduced cytosolic A-CoA induces (7) translocation of ChAT into the cell nucleus, where ChAT somehow will participate in modulation of gene expression of various key proteins []. (8) Two of these key proteins are most likely nAChR and ChAT itself. This could explain the positive correlation between OMI/HTRA2, nAChR, and ChAT reported in the current study (Figs. and ). In other words, an increase in the nAChR levels will enhance the possibility of activation of the receptors even at reduced levels of intracellular ACh, while an increase in ChAT levels could reflect an attempt to increase ACh biosynthesis. This may work if the cause is not a reduced access to pyruvate, and thereby a severe depletion of A-CoA, but rather excessive degradation of ACh. This latter scenario may be caused, for instance, by certain stress stimuli, known to shift the ACHE gene transcription in favor of the soluble stress-associated read-through AChE splice variant (AChE-R) [–], which could result in excessive degradation of the intracellular ACh. The observed positive correlation between OMI/HTRA2 and the stress-associated AChE-R variant support this latter notion. However, when such preventive measures (totally or partially) fail to normalize the intracellular ACh-signaling, OMI/HTRA2 mitochondrial serine protease (perhaps together with cytochrome C) is expected to be released into the cytoplasm, initiating apoptosis cascades []. This explains our finding of higher levels of activated OMI/HTRA2, and its cytoplasmic dispersion in the AD brain compared to control (Fig. ). The association of OMI/HTRA2 with BuChE may be related to the same phenomenon occurring in non-neuronal cells, such as astrocytes, in which the intracellular BuChE may replace the AChE-R variant since BuChE in the brain is known to have mainly astroglial origin
Paper: Increased Active OMI/HTRA2 Serine Protease Displays a Positive Correlation with Cholinergic Alterations in the Alzheimer’s Disease Brain. Taher Darreh-Shori, et al. Mol Neurobiol. 2019;56(7):4601-4619. PMC6657433, Fig. 10
Pathway figure: Hypothetical pathway linking the mitochondrial function, OMI/HTRA2, apoptosis, and intracellular cholinergic signaling
